Isatin
Homo sapiens, Comparative Toxicogenomics Database, MeSH D007510

Isatin results in increased expression of mRNA:
- CYP2A6, CYP2D6, CYP2E1 (PMID 15056799)

Interactions in context:
- AKR1B1 protein results in increased reduction of Isatin (PMID 10510318)
- AKR7A2 protein results in increased reduction of Isatin (PMID 10510318)
- [Copper binds to Isatin binds to 2-(2-aminoethyl)pyridine] which results in increased cleavage of CASP3 protein (PMID 17327230)
- [Copper binds to Isatin binds to trimethylenediamine] which results in increased cleavage of CASP3 protein (PMID 17327230)
- [Copper binds to Isatin binds to 2-(2-aminoethyl)pyridine] which results in increased cleavage of CASP9 protein (PMID 17327230)
- [Copper binds to Isatin binds to trimethylenediamine] which results in increased cleavage of CASP9 protein (PMID 17327230)
- [S-Nitrosoglutathione binds to CBR1 protein] promotes the reaction [CBR1 protein results in increased metabolism of Isatin] (PMID 23295225)
- CBR3 protein results in increased metabolism of Isatin (PMID 19061875)
- [Copper binds to Isatin binds to 2-(2-aminoethyl)pyridine] which results in increased expression of CDKN1A protein (PMID 17327230)
- [Copper binds to Isatin binds to trimethylenediamine] which results in increased expression of CDKN1A protein (PMID 17327230)
- Tretinoin inhibits the reaction [[Copper binds to Isatin binds to trimethylenediamine] which results in increased expression of CDKN1A protein] (PMID 17327230)
- [Copper binds to Isatin binds to 2-(2-aminoethyl)pyridine] which affects the localization of CYCS protein (PMID 17327230)
- [Copper binds to Isatin binds to trimethylenediamine] which affects the localization of CYCS protein (PMID 17327230)
- DHRS11 protein results in increased reduction of Isatin (PMID 30926317)
- DHRS7 protein results in increased reduction of Isatin (PMID 24246760)
- SOD1 protein results in decreased susceptibility to [Copper binds to Isatin binds to 2-(2-aminoethyl)pyridine] (PMID 17327230)
- SOD1 protein results in decreased susceptibility to [Copper binds to Isatin binds to trimethylenediamine] (PMID 17327230)
- [Copper binds to Isatin binds to 2-(2-aminoethyl)pyridine] which results in increased expression of TP53 protein (PMID 17327230)
- [Copper binds to Isatin binds to trimethylenediamine] which results in increased expression of TP53 protein (PMID 17327230)
- Tretinoin inhibits the reaction [[Copper binds to Isatin binds to trimethylenediamine] which results in increased expression of TP53 protein] (PMID 17327230)
